Regulated entity: CREB3L2
Type: protein
Organism: Homo sapiens
Identifier: Q70SY1
Protein name: Cyclic AMP-responsive element-binding protein 3-like protein 2

Curated causal relations that act on it:
Unfolded_Proteins (stimulus) up-regulates CREB3L2 (indirect).
  Evidence (PMID 17178827; Homo sapiens): Although bbf2h7 protein is not expressed under normal conditions, it is markedly induced at the translational level during er stress, suggesting that bbf2h7 might contribute to only the late phase of unfolded protein response signaling.

MBTPS1 (Membrane-bound transcription factor site-1 protease) up-regulates CREB3L2 by cleavage.
  Evidence (PMID 17178827; Homo sapiens, neuron, brain): Bbf2h7 is cleaved by s1p in response to er stress / cleaved fragments of the bbf2h7 n-terminal portion containing the bzip domain translocate into nuclei